microRNA: mmu-miR-362-5p
Species: Mus musculus
Database: miRTarBase
Content: experimentally tested microRNA to target interactions; genes are those of the organism named

Weak evidence from HITS-CLIP, PMID 21258322 (1):
- Loxl3 (lysyl oxidase-like 3)

Weak evidence from HITS-CLIP, PMID 23142080 (3):
Bmp2 Camta1 Nr2c1

Weak evidence from HITS-CLIP, PMID 23597149 (2):
- Alkbh5 (alkB homolog 5, RNA demethylase)
- Rictor (RPTOR independent companion of MTOR, complex 2)

Weak evidence from HITS-CLIP, PMID 25083871 (6):
- Trip4 (thyroid hormone receptor interactor 4)
- Larp4 (La ribonucleoprotein 4)
- Defb30 (defensin beta 30)
- Slc27a2 (solute carrier family 27 (fatty acid transporter), member 2)
- Slc15a2 (solute carrier family 15 (H+/peptide transporter), member 2)
- Rbm47 (RNA binding motif protein 47)
